MNXR205812: reaction in the MetaNetX namespace

Reaction: PMF (MNXM01) [side 1] + Ibuprofen acyl glucuronide (MNXM744753) [side 1] = PMF (MNXM01) [side 2] + Ibuprofen acyl glucuronide (MNXM744753) [side 2]
Mass and charge balanced. Transport between compartments.
Compounds:
- PMF (MNXM01; mnx:PMF), H, charge 1, SMILES [H+]
- Ibuprofen acyl glucuronide (MNXM744753; biggM:ibupgluc), C19H26O8, charge 0, SMILES CC(C)CC1=CC=C(C(C)C(=O)OC2OC(C(=O)O)C(O)C(O)C2O)C=C1

The same reaction in each source database:
- VMH IBUPGLUCt2: h [extracellular] + ibuprofen acyl glucuronide [extracellular] => h [cytosol] + ibuprofen acyl glucuronide [cytosol]
- VMH IBUPGLUCt2pp: h [periplasm] + ibuprofen acyl glucuronide [periplasm] => h [cytosol] + ibuprofen acyl glucuronide [cytosol]
